BTNL2 (Homo sapiens): relations recorded in Comparative Toxicogenomics Database
Pathway Commons computed the links between genes from records about chemicals. Many just mean that two genes share a chemical or a treatment in the cited papers.

BTNL2 has its expression controlled by INS [PMID 28628672].
BTNL2 is affected by 2,3,7,8-tetrachlorodibenzodioxine [PMID 22574217]; 3-isobutyl-1-methyl-7H-xanthine [PMID 28628672]; 4,4'-sulfonyldiphenol [PMID 28628672]; Arsenic [PMID 25304211]; CGP 52608 [PMID 28238834]; all-trans-retinoic acid [PMID 23724009]; benzo[a]pyrene [PMID 27901495]; bisphenol A [PMID 31601247]; bisphenol F [PMID 31601247]; dexamethasone [PMID 28628672]; fulvestrant [PMID 31601247]; indometacin [PMID 28628672].
BTNL2 is in a complex with RORA.